EC 4.2.2.16: levan fructotransferase (DFA-IV-forming) (BRENDA)
Reaction: produces di-beta-D-fructofuranose 2,6':2',6-dianhydride (DFA IV) by successively eliminating the diminishing (2->6)-beta-D-fructan (levan) chain from the terminal D-fructosyl-D-fructosyl disaccharide
Class: Lyases > Carbon-oxygen lyases > Acting on polysaccharides
Synonyms: 2,6-beta-D-fructan D-fructosyl-D-fructosyltransferase (forming di-beta-D-fructofuranose 2,6':2',6-dianhydride), 2,6-etab-D-fructan D-fructosyl-D-fructosyltransferase (forming di-beta-D-fructofuranose 2,6':2',6-dianhydride), fructotransferase, levan, FTF, levan fructotransferase, LFT, LFTase, LftM

Song, K.B.; Bae, K.S.; Lee, Y.B.; Lee, K.Y.; Rhee, S.K. Characteristics of levan fructotransferase from Arthrobacter ureafaciens K2032 and difructose anhydride IV formation from levan (2000), Enzyme Microb. Technol., 27, 212-218.
Organisms: Paenarthrobacter ureafaciens, Paenarthrobacter ureafaciens K2032
Substrates and products: levan -> di-D-fructofuranose-2,6':2',6 dianhydride + ? (product: and small amounts of several oligosaccharides and free fructose) [Paenarthrobacter ureafaciens, Paenarthrobacter ureafaciens K2032]
Metals and ions: CaCl2 (1 mM, activation to 156% of control. 10 mM, activation to 181% of control) [Paenarthrobacter ureafaciens]; NaCl (1 mM, activation to 125% of control. 10 mM, activation to 142% of control) [Paenarthrobacter ureafaciens]
Inhibitors (-): FeCl2 (1 mM, 96% inhibition) [Paenarthrobacter ureafaciens]; HgCl2 (1 mM, complete inhibition) [Paenarthrobacter ureafaciens]; KCl (1 mM, 11% inhibition) [Paenarthrobacter ureafaciens]; LiCl (1 mM, 8% inhibition) [Paenarthrobacter ureafaciens]; MgCl2 (1 mM, 37% inhibition) [Paenarthrobacter ureafaciens]; MnCl2 (1 mM, 91% inhibition) [Paenarthrobacter ureafaciens]; NH4Cl (1 mM, 54% inhibition) [Paenarthrobacter ureafaciens]; NiCl2 (1 mM, 26% inhibition) [Paenarthrobacter ureafaciens]; SDS (10 mM, 68% inhibition) [Paenarthrobacter ureafaciens]; ZnCl2 (1 mM, 76% inhibition) [Paenarthrobacter ureafaciens]
Specific activity: 2269 µmol/min/mg [Paenarthrobacter ureafaciens]
Localisation: extracellular [Paenarthrobacter ureafaciens]
Source tissue: culture medium [Paenarthrobacter ureafaciens]
Subunits: dimer (2 * 51000, SDS-PAGE) [Paenarthrobacter ureafaciens]
Molecular weight: 51000 Da (2 * 51000, SDS-PAGE) [Paenarthrobacter ureafaciens]; 96000 Da (gel filtration) [Paenarthrobacter ureafaciens]
pH optimum: 5.8 [Paenarthrobacter ureafaciens]
Thermal stability: 50 °C (30 min, enzyme retains 87% of its activity) [Paenarthrobacter ureafaciens]

Jang, K.H.; Ryu, E.J.; Park, B.S.; Song, K.B.; Kang, S.A.; Kim, C.H.; Uhm, T.B.; Park, Y.I.; Rhee, S.K. Levan fructotransferase from Arthrobacter oxydans, J17-21 catalyzes the formation of the di-D-fructose dianhydride IV from levan (2003), J. Agric. Food Chem., 51, 2632-2636.
Organisms: Pseudarthrobacter oxydans, Pseudarthrobacter oxydans J17-21
Substrates and products: levan -> 5 di-D-fructose-2,6':2',6 dianhydride + ? (levan from Zymomonas mobilis, conversion yield is 35%) [Pseudarthrobacter oxydans, Pseudarthrobacter oxydans J17-21]; no activity with inulin, levanbiose, sucrose, dextran or starch [Pseudarthrobacter oxydans, Pseudarthrobacter oxydans J17-21]
Metals and ions: CaCl2 (1 mM, activation to 136% of control) [Pseudarthrobacter oxydans]
Inhibitors (-): Ag2SO4 (1 mM, complete inhibition) [Pseudarthrobacter oxydans]; CoCl2 (1 mM, 16% inhibition) [Pseudarthrobacter oxydans]; CuSO4 (1 mM, 36% inhibition) [Pseudarthrobacter oxydans]; FeSO4 (1 mM, 99% inhibition) [Pseudarthrobacter oxydans]; HgSO4 (1 mM, 84% inhibition) [Pseudarthrobacter oxydans]; MnCl2 (1 mM, 44% inhibition) [Pseudarthrobacter oxydans]; NaCl (1 mM, 10% inhibition) [Pseudarthrobacter oxydans]; NiCl2 (1 mM, 29% inhibition) [Pseudarthrobacter oxydans]
Specific activity: 1432 µmol/min/mg [Pseudarthrobacter oxydans]
pH optimum: 6.5 [Pseudarthrobacter oxydans]
pH range: 5-7.5 (pH 5.0: about 35% of maximal activity, pH 7.5: about 40% of maximal activity) [Pseudarthrobacter oxydans]
Temperature optimum: 45 °C (30 min, enzyme retains 87% of initial activity) [Pseudarthrobacter oxydans]
Temperature range: 30-50 °C (30°C: about 35% of maximal activity, 50°C: about 80% of maximal activity, 60°C: about 15% of maximal activity) [Pseudarthrobacter oxydans]
Names used: LFTase [Pseudarthrobacter oxydans]

Saito, K.; Tomita, F. Difructose anhydrides: Their mass-production and physiological functions (2000), Biosci. Biotechnol. Biochem., 64, 1321-1327.
Organisms: Paenarthrobacter nicotinovorans, Paenarthrobacter nicotinovorans GS-9
Protein: GS-9 [Paenarthrobacter nicotinovorans, Paenarthrobacter nicotinovorans GS-9]
Substrates and products: levan -> 5 di-D-fructose-2,6':2',6 dianhydride + ? [Paenarthrobacter nicotinovorans, Paenarthrobacter nicotinovorans GS-9]
Cloning: expression in Escherichia coli [Paenarthrobacter nicotinovorans]
Application: medicine (the product of the enzymatic reaction di-D-fructose-2,6':2',6 dianhydride stimulates calcium absorption mainly in small intestine of rats and has a practical physiological property in preventing osteoporosis) [Paenarthrobacter nicotinovorans]

Tanaka, K.; Yamaguchi, F.; Kusui, S. Action of levan fructotransferase of Arthrobacter ureafaciens on levan and phlein (1989), Agric. Biol. Chem., 53, 1203-1211.
Organisms: Paenarthrobacter ureafaciens
Substrates and products: levan -> 5 di-D-fructose-2,6':2',6 dianhydride + ? (the enzyme degrades Bacillus mesentericus levan up to 40% leaving the levan fragment at the limit of the enzymatic degradation, formation of 5% reducing sugars as D-fructose; product: and two or three minor fructooligosaccharides); phlein -> di-D-fructose-2,6':2',6 dianhydride (while it degrades Phleum pratense phlein more than 90%, formation of 6% reducing sugars as D-fructose; product: and two or three minor fructooligosaccharides)
Names used: 2,6-beta-D-fructan D-fructosyl-D-fructosyltransferase (forming di-beta-D-fructofuranose 2,6':2',6-dianhydride); fructotransferase, levan; levan fructotransferase

Tanaka, K.; Akai, T. Action of levan fructotransferase of Arthrobacter ureafaciens on a mixture of branched levanpentasaccharides (1992), Biosci. Biotechnol. Biochem., 56, 814-815.
Organisms: Paenarthrobacter ureafaciens
Substrates and products: levan -> 5 di-D-fructose-2,6':2',6 dianhydride + ?; no formation of fructose, levanbiose, nor difructose anhydride IV from bifurcose and [O-beta-D-Fru(f)-(2-1)]-O-[beta-D-Fru(f)-(2-6)]2-O-beta-D-Fru(f)-(2-1)-alpha-D-G(p)

Saito, K.; Goto, H.; Yokota, A.; Tomita, F. Purification of Levan Fructotransferase from Arthvobacter nicotinovoram GS-9 and Production of DFA IV from Levan by the Enzyme. (1997), Biosci. Biotechnol. Biochem., 61, 1705-1709.
Organisms: Paenarthrobacter nicotinovorans, Paenarthrobacter nicotinovorans GS-9
Natural substrates and products: levan -> 5 di-D-fructose-2,6':2',6 dianhydride + ? (the enzyme is specifically induced by levan) [Paenarthrobacter nicotinovorans, Paenarthrobacter nicotinovorans GS-9]
Substrates and products: levan -> 5 di-D-fructose-2,6':2',6 dianhydride + ? (product: di-D-fructose-2,6':2',6 dianhydride is the main product, 75%. Fructose, levanbiose, and two unidentified oligosaccharides are minor products) [Paenarthrobacter nicotinovorans, Paenarthrobacter nicotinovorans GS-9]
Localisation: extracellular [Paenarthrobacter nicotinovorans]
Subunits: monomer (1 * 52000, SDS-PAGE) [Paenarthrobacter nicotinovorans]
Molecular weight: 48000 Da (gel filtration) [Paenarthrobacter nicotinovorans]; 52000 Da (1 * 52000, SDS-PAGE) [Paenarthrobacter nicotinovorans]
pH optimum: 6 [Paenarthrobacter nicotinovorans]
Temperature optimum: 50 °C [Paenarthrobacter nicotinovorans]
Thermal stability: 40 °C (20 min, 90% of the initial activity remains) [Paenarthrobacter nicotinovorans]

Saito, K.; Yokota, A.; Tomita, F. Molecular cloning of levan fructotransferase gene from Arthrobacter nicotinovorans GS-9 and its expression in Escherichia coli (1997), Biosci. Biotechnol. Biochem., 61, 2076-2079.
Organisms: Paenarthrobacter nicotinovorans, Paenarthrobacter nicotinovorans GS-9
Cloning: expression in Escherichia coli. An Escherichia coli transformant carrying the plasmid pLFT-BB1 expresses six times as much activity of levan fructotransferase as that of the original strain Arthrobacter nicotinovorans GS-9 [Paenarthrobacter nicotinovorans]

Yang, S.J.; Park, N.H.; Lee, T.H.; Cha, J. Expression, purification and characterization of a recombinant levan fructotransferase (2002), Biotechnol. Appl. Biochem., 35, 199-203.
Organisms: Microbacterium sp., Microbacterium sp. AL-210
Protein: lftM (Q9EVQ9) (AL-210) [Microbacterium sp., Microbacterium sp. AL-210]
Substrates and products: levan -> 5 di-D-fructose-2,6':2',6 dianhydride + ? [Microbacterium sp., Microbacterium sp. AL-210]; the enzyme never hydrolyzes beta-2,1-fructosyl-linked fructans, such as inulin, as well as oligosaccharides such as 1-kestose and nystose [Microbacterium sp., Microbacterium sp. AL-210]
KM: Km for levan: 2 mg/ml at pH 7.0 and 40°C [Microbacterium sp.]
Specific activity: 145.2 µmol/min/mg [Microbacterium sp.]
Localisation: cytoplasm [Microbacterium sp.]
Subunits: x * 54000, SDS-PAGE [Microbacterium sp.]
Molecular weight: 54000 Da (x * 54000, SDS-PAGE) [Microbacterium sp.]
pH optimum: 6.5-7.5 [Microbacterium sp.]
pH range: 4.5-9 (about 50% of maximal activity at pH 4.5 and pH 9.0) [Microbacterium sp.]
Cloning: subcloned into a high-expression vector, pET-29b, and the recombinant enzyme with a tag of six histidine is overexpressed in Escherichia coli [Microbacterium sp.]
Purification: recombinant enzyme [Microbacterium sp.]
Names used: LftM [Microbacterium sp.]

Lim, S.; Lee, K.Y.; Lee, Y.B.; Song, K.B. Immobilization of levan fructotransferase for the production of di-fructose anhydride from levan (2001), Biotechnol. Lett., 23, 1335-1339.
Organisms: Paenarthrobacter ureafaciens, Paenarthrobacter ureafaciens K2032
Substrates and products: levan -> 5 di-D-fructose-2,6':2',6 dianhydride + ? [Paenarthrobacter ureafaciens, Paenarthrobacter ureafaciens K2032]
pH optimum: 4 (enzyme immobilized to Diaion WA30) [Paenarthrobacter ureafaciens]; 4-5.5 (enzyme immobilized on Chitopearl BCW2501 beads) [Paenarthrobacter ureafaciens]; 6 (free enzyme) [Paenarthrobacter ureafaciens]
Temperature optimum: 55 °C (free enzyme) [Paenarthrobacter ureafaciens]; 60 °C (enzyme immobilized on Chitopearl BCW2501) [Paenarthrobacter ureafaciens]
Thermal stability: 55 °C (60 min, 45% loss of activity of enzyme immobilized on Chitopearl BCW2501 beads, 95% loss of activity of native enzyme. Native enzyme loses about 80% of its initial activity after 30 min) [Paenarthrobacter ureafaciens]
Stability: enzyme immobilized on Chitopearl BCW2501 beads retains about 60% of its initial activity after being used for 20 cycles [Paenarthrobacter ureafaciens]

Lee, J.; Saraswat, V.; Koh, I.; Song, K.B.; Park, Y.H.; Rhee, S.K. Secretory production of Arthrobacter levan fructotransferase from recombinant Escherichia coli (2001), FEMS Microbiol. Lett., 195, 127-132.
Organisms: Paenarthrobacter ureafaciens, Paenarthrobacter ureafaciens K2032
Localisation: extracellular (recombinant enzyme expressed in Escherichia coli) [Paenarthrobacter ureafaciens]
Cloning: expressed with N-terminal fusion of a LacZ-derived secretion motif TMITNSSSVP using lac promoter system in recombinant Escherichia coli JM109[pUDF-A8] [Paenarthrobacter ureafaciens]
Application: biotechnology (production of Arthrobacter levan fructotransferase from recombinant Escherichia coli at high levels via secretion directed by a novel N-terminal motif, TMITNSSSVP. A large amount of extracellular recombinant levan fructotransferase can be produced with high productivity through cost-effective processes) [Paenarthrobacter ureafaciens]
Names used: LFTase [Paenarthrobacter ureafaciens]

Cha, J.; Park, N.H.; Yang, S.J.; Lee, T.H. Molecular and enzymatic characterization of a levan fructotransferase from Microbacterium sp. AL-210 (2001), J. Biotechnol., 91, 49-61.
Organisms: Microbacterium sp., Microbacterium sp. AL-210
Substrates and products: levan -> 5 di-D-fructose-2,6':2',6 dianhydride + ? (levan from Zymomonas mobilis: conversion yield 28.4% after 24 h. Levan from Serratia: conversion yield: 28.4% after 24 h) [Microbacterium sp., Microbacterium sp. AL-210]; no activity with dextran, soluble starch, inulin, maltose, sucrose, raffinose, 1-kestose, nystose and 1F-fructofuranosyl nystose [Microbacterium sp., Microbacterium sp. AL-210]
Metals and ions: MgCl2 (10 mM, activation to 127% of control) [Microbacterium sp.]
Inhibitors (-): 2-mercaptoethanol (10 mM, 81% inhibition) [Microbacterium sp.]; AgNO3 (10 mM, 62% inhibition) [Microbacterium sp.]; EDTA (10 mM, 17% inhibition) [Microbacterium sp.]; FeCl2 (10 mM, 61% inhibition) [Microbacterium sp.]; KMnO4 (10 mM, 52% inhibition) [Microbacterium sp.]
Subunits: monomer (1 * 46000, SDS-PAGE) [Microbacterium sp.]
Molecular weight: 46000 Da (gel filtration) [Microbacterium sp.]
pH optimum: 7 [Microbacterium sp.]
Temperature optimum: 40 °C [Microbacterium sp.]
Thermal stability: 40 °C (stable up to) [Microbacterium sp.]; 50 °C (activity diminishes quickly above) [Microbacterium sp.]
Cloning: expression in Escherichia coli [Microbacterium sp.]
Names used: levan fructotransferase [Microbacterium sp.]; LFTase [Microbacterium sp.]

Baciu, I.E.; Joerdening, H.J.; Seibel, J.; Buchholz, K. Investigations of the transfructosylation reaction by fructosyltransferase from B. subtilis NCIMB 11871 for the synthesis of the sucrose analogue galactosyl-fructoside (2004), J. Biotechnol., 116, 347-357.
Organisms: Bacillus subtilis, Bacillus subtilis 168
Protein: NCIMB 11871 [Bacillus subtilis, Bacillus subtilis 168]
Substrates and products: raffinose + D-galactopyranose <=> ? (transfer of the beta-fructofuranosyl residue from donor substrate to the 1-C of the acceptor galactopyranose, equilibrium towards galactosyl-fructoside) [Bacillus subtilis, Bacillus subtilis 168]; stachyose + D-galactopyranose <=> ? (transfer of the beta-fructofuranosyl residue from donor substrate to the 1-C of the acceptor galactopyranose, equilibrium towards galactosyl-fructoside) [Bacillus subtilis, Bacillus subtilis 168]; sucrose + D-galactopyranose <=> ? (transfer of the beta-fructofuranosyl residue from donor substrate to the 1-C of the acceptor galactopyranose, equilibrium towards galactosyl-fructoside) [Bacillus subtilis, Bacillus subtilis 168]
Temperature optimum: 50 °C [Bacillus subtilis]
Stability: the enzyme is immobilized on Eupergit C250 L and Trisospor-amino without loss of enzymatic activity [Bacillus subtilis]
Names used: FTF [Bacillus subtilis]

Kim, C.H.; Jang, E.K.; Kim, S.H.; Jang, K.H.; Kang, S.A.; Song, K.B.; Kwon, O.S.; Rhee, S.K. Molecular cloning of levan fructotransferase gene from Arthrobacter ureafaciens K2032 and its expression in Escherichia coli for the production of difructose dianhydride IV (2005), Lett. Appl. Microbiol., 40, 228-234.
Organisms: Paenarthrobacter ureafaciens, Paenarthrobacter ureafaciens K2032
Substrates and products: levan -> di-D-fructose-2,6':2',6 dianhydride + fructose + limited levan (product: di-D-fructose-2,6':2',6 dianhydride (49.1%) + fructose (3.5%) + limited levan (16.2%)) [Paenarthrobacter ureafaciens, Paenarthrobacter ureafaciens K2032]
Cloning: overexpression in Escherichia coli [Paenarthrobacter ureafaciens]
Application: synthesis (synthesis of di-D-fructose-2,6':2',6 dianhydride) [Paenarthrobacter ureafaciens]

Takesue, N.; Sone, T.; Tanaka, M.; Tomita, F.; Asano, K. Production of di-D-fructofranosyl-2,6:2,6-anhydride (DFA IV) by recombinant Bacillus subtilis carrying heterogenous levan fructotransferase from Arthrobacter nicotinovorans GS-9 (2007), Enzyme Microb. Technol., 41, 673-676.
Organisms: Paenarthrobacter nicotinovorans, Paenarthrobacter nicotinovorans GS-9
Substrates and products: levan -> 5 di-D-fructose-2,6':2',6 dianhydride + ? [Paenarthrobacter nicotinovorans, Paenarthrobacter nicotinovorans GS-9]
Cloning: levan fructotransferase gene is cloned from Arthrobacter nicotinovorans GS-9 and expressed in levan producing Bacillus subtilis 168 [Paenarthrobacter nicotinovorans]
Application: synthesis (development of a di-D-fructofranosyl-2,6':2',6-anhydride production system with single culture of Bacillus subtilis directly from sucrose. This system can avoid the purification procedure of levan in which organic solvent is used for precipitation. The levan fructotransferase gene is cloned from Arthrobacter nicotinovorans GS-9 and expressed in levan producing Bacillus subtilis 168. LFTase activity is detected in the culture supernatant of the transformant with maximal activity of 0.062 U/ml after 15.5 h post induction. Then sucrose is added as substrate and incubated. About 78 h after addition of sucrose, 20.5 g/l of di-D-fructofranosyl-2,6':2',6-anhydride is produced from 139.3 g/l of sucrose consumed. The yield of di-D-fructofranosyl-2,6':2',6-anhydride from sucrose is 14.7 wt.%) [Paenarthrobacter nicotinovorans]
Names used: LFTase [Paenarthrobacter nicotinovorans]

Jang, K.; Jang, E.; Kim, S.; Kim, I.; Kang, S.A.; Koh, I.; Park, Y.; Kim, Y.; Ha, S.; Kim, C.H. High-level production of low-branched levan from S-4380 for the production of di-beta -D-fructofuranose dianhydride IV (2006), J. Microbiol. Biotechnol., 16, 102-108.
Organisms: Pseudomonas chlororaphis subsp. aurantiaca, Pseudomonas chlororaphis subsp. aurantiaca S-4380
Substrates and products: levan -> 5 di-D-fructose-2,6':2',6 dianhydride + ? [Pseudomonas chlororaphis subsp. aurantiaca, Pseudomonas chlororaphis subsp. aurantiaca S-4380]
Cloning: expression in Escherichia coli [Pseudomonas chlororaphis subsp. aurantiaca]

Lee, C.Y.; Kim, K.H.; Hur, S.Y.; Heo, J.; Choi, M.H.; Rhee, S.K.; Kim, C.H. Enzymatic synthesis of ascorbic acid fructoside by transfructosylation using levan fructotransferase (2006), J. Microbiol. Biotechnol., 16, 64-67.
Organisms: Paenarthrobacter ureafaciens
Protein: recombinant
Substrates and products: ascorbic acid + levan -> ascorbic acid 2-fructoside + ? (transfructosylation. When 35% of ascorbic acid and 2% of levan are incubated with LFTase of 0.5 unit/g levan at 37°C for 85 h, a maximum 52 g/l of ascorbic acid 2-fructoside is produced)
Application: synthesis (enzymatic production of ascorbic acid 2-fructoside, that can be applied to cosmetics, food products, and pharmaceuticals)
Names used: LFTase

Moon, K.O.; Choi, K.H.; Kang, H.Y.; Oh, J.I.; Jang, S.B.; Park, C.S.; Lee, J.H.; Cha, J. Probing the critical residues for intramolecular fructosyl transfer reaction of a levan fructotransferase (2008), J. Microbiol. Biotechnol., 18, 1064-1069.
Organisms: Microbacterium sp.
Substrates and products: levan -> 5 di-D-fructose-2,6':2',6 dianhydride + ?
Variants: A264G (relative hydrolytic activity: 20.4% compared to levanbiohydrolase from Microbacterium laevaniformans. Relative hydrolytic activity of wild-type: 10.7%); residues that are critical to the intramolecular fructosyl transfer reaction of LFTase are analysed. An error-prone PCR mutagenesis process is carried out, and the mutants that led to a shift in activity from transfructosylation towards hydrolysis of levan are screened by the dinitrosalicylic acid (DNS) method. Selected mutants reveal two major products: one is a di-D-fructose-2,6':6,2'-dianhydride (DFAIV) and the other is a levanbiose. The detected levanbiose corresponds to the reaction product from LFTase lacking transferring activity N85S substitution is responsible for the strong enhancement of the hydrolytic activity; N238K (relative hydrolytic activity: 23.6% compared to levanbiohydrolase from Microbacterium laevaniformans. Relative hydrolytic activity of wild-type: 10.7%); N85S (relative hydrolytic activity: 34.8% compared to levanbiohydrolase from Microbacterium laevaniformans. Relative hydrolytic activity of wild-type: 10.7%); N85S/A264G (relative hydrolytic activity: 49.9% compared to levanbiohydrolase from Microbacterium laevaniformans. Relative hydrolytic activity of wild-type: 10.7%); N85S/D268E (relative hydrolytic activity: 30% compared to levanbiohydrolase from Microbacterium laevaniformans. Relative hydrolytic activity of wild-type: 10.7%); N85S/N224K/Q229E/T253N (relative hydrolytic activity: 37% compared to levanbiohydrolase from Microbacterium laevaniformans. Relative hydrolytic activity of wild-type: 10.7%); P313R/F518L (relative hydrolytic activity: 15.8% compared to levanbiohydrolase from Microbacterium laevaniformans. Relative hydrolytic activity of wild-type: 10.7%)
pH optimum: 7 (assay at)
Temperature optimum: 37 °C (assay at)
Cloning: expressed in Escherichia coli as a His-tagged fusion protein
Purification: after Ni-NTA chromatogrphy the enzyme solution is further purified on a Hi-Prep 16/60 Sephacryl S-200 high resolution column using fast-performance liquid chromatography
Names used: levan fructotransferase; LFTase

Takesue, N.; Sone, T.; Tanaka, M.; Tomita, F.; Asano, K. Effect of an additionally introduced degQ gene on di-D-fructofuranosyl 2,6:2,6 anhydride (DFA IV) production by recombinant Bacillus subtilis in a single culture production system (2009), J. Biosci. Bioeng., 107, 623-629.
Organisms: Paenarthrobacter nicotinovorans
Substrates and products: levan -> 5 di-D-fructose-2,6':2',6 dianhydride + ?
Cloning: expressed in Bacillus subtilis strain 168
Names used: levan fructotransferase; LFT; LFTase

Kikuchi, H.; Sakurai, H.; Nagura, T.; Aritsuka, T.; Tomita, F.; Yokota, A. One-pot conversion of levan prepared from Serratia levanicum NN to difructose anhydride IV by Arthrobacter nicotinovorans levan fructotransferase (2010), J. Biosci. Bioeng., 109, 240-243.
Organisms: Paenarthrobacter nicotinovorans, Paenarthrobacter nicotinovorans GS9
Substrates and products: levan -> 5 di-D-fructose-2,6':2',6 dianhydride + ? [Paenarthrobacter nicotinovorans, Paenarthrobacter nicotinovorans GS9]
Cloning: expressed in Escherichia coli BL21(DE3) cells [Paenarthrobacter nicotinovorans]
Names used: levan fructotransferase [Paenarthrobacter nicotinovorans]; LFTase [Paenarthrobacter nicotinovorans]

Park, J.; Kim, M.I.; Park, Y.D.; Shin, I.; Cha, J.; Kim, C.H.; Rhee, S. Structural and functional basis for substrate specificity and catalysis of levan fructotransferase (2012), J. Biol. Chem., 287, 31233-31241.
Organisms: Paenarthrobacter ureafaciens
Protein: lftA (Q9KJD0)
Variants: D54N (inactive mutant, used for the structural analysis of the complex with sucrose)
Crystal structure: in apo form, as well as in complexes with sucrose and levanbiose. Enzyme contains an active site that accommodates a difructosaccharide using the -1 and -2 subsites. Binding is facilitated by small side chain residues in the loop region of a catalytic beta-propeller N-domain. An additional oligosaccharide-binding site is in the beta-sandwich C-domain, supporting its role in carbohydrate recognition